3-mercaptopropionate dioxygenase hypothetical protein (PA2602); also called thiol dioxygenase

Organism: Pseudomonas aeruginosa PAO1
Location: Cytoplasmic
General function: L-cysteine metabolic process, oxidation-reduction process
Specific function: iron ion binding, cysteine dioxygenase activity